Pathway: lipoprotein biosynthesis (diacylglyceryl transfer)
Organism: Streptococcus agalactiae serotype III (strain NEM316)

Class: Protein modification

Member: Phosphatidylglycerol--prolipoprotein diacylglyceryl transferase, gene lgt (gbs0758), UniProt Q8E669, EC 2.5.1.145
  L-cysteinyl-[prolipoprotein] + a 1,2-diacyl-sn-glycero-3-phospho-(1'-sn-glycerol) = an S-1,2-diacyl-sn-glyceryl-L-cysteinyl-[prolipoprotein] + sn-glycerol 1-phosphate + H(+) [RHEA:56712]
  Location: Cell membrane; Multi-pass membrane protein
  Evidence for the pathway: by sequence model
